# YxeR regulon

Organism: Lactobacillus helveticus DPC 4571
Source: RegPrecise 3
Regulator type: Transcription factor
Regulation mode: repressor
Size: 3 genes in 1 operons
Method: comparative genomics reconstruction; positions are relative to the first gene's start codon

Regulated operons:
- yxeR-yxeA-yxeB. Site: GTATTGACAATGCGTCACAAA at -80 (score 4.5). Genes: yxeR (lhv_1880): Predicted antibiotic resistance transcriptional reguator, TetR family; yxeA (lhv_1879): Predicted antimicrobial peptide transporter, permease protein; yxeB (lhv_1878): Predicted antimicrobial peptide transporter, ATP-binding protein.

Biological process: Antibiotic resistance
Regulator family: TetR
Regulator locus tag: lhv_1880
Regulog: YxeR - Lactobacillaceae
